MNXR156142: Endotoxin Synthesis phosphotransferase n C12 0

Reaction: Core oligosaccharide lipid A with 1' diphosphate (MNXM1092724) + 1,2-Diacyl-sn-glycerol (didodecanoyl, n-C12:0) (MNXM4939) = Core oligosaccharide lipid A (MNXM47647) + 1,2-didodecanoyl-sn-glycerol 3-phosphate (MNXM90509)
Not balanced or not checked.
Compounds:
- Core oligosaccharide lipid A with 1' diphosphate (MNXM1092724; biggM:colipaF)
- 1,2-Diacyl-sn-glycerol (didodecanoyl, n-C12:0) (MNXM4939; biggM:12dgr120), C27H52O5, charge 0, SMILES CCCCCCCCCCCC(=O)OCC(CO)OC(=O)CCCCCCCCCCC
- Core oligosaccharide lipid A (MNXM47647; biggM:colipa), C176H307N2O100P4, charge -7, SMILES CCCCCCCCCCCCCC(=O)OC(CCCCCCCCCCC)CC(=O)OC1C(NC(=O)CC(CCCCCCCCCCC)OC(=O)CCCCCCCCCCC)C(OCC2OC(OP(=O)([O-])O)C(NC(=O)CC(O)CCCCCCCCCCC)C(OC(=O)CC(O)CCCCCCCCCCC)C2O)OC(COC2(C(=O)[O-])CC(OC3(C(=O)[O-])CC(OC4(C(=O)[O-])CC(O)C(O)C(C(O)CO)O4)C(OC4OC(C)C(O)C(O)C4O)C(C(O)CO)O3)C(OC3OC(C(O)CO)C(OP(=O)([O-])O)C(OC4OC(C(O)COC5OC(C(O)CO)C(O)C(O)C5O)C(OP(=O)([O-])O)C(OC5OC(COC6OC(CO)C(O)C(O)C6O)C(O)C(OC6OC(CO)C(O)C(O)C6OC6OC(COC7OC(C(O)CO)C(O)C(O)C7O)C(O)C(O)C6O)C5O)C4O)C3O)C(C(O)CO)O2)C1OP(=O)([O-])O
- 1,2-didodecanoyl-sn-glycerol 3-phosphate (MNXM90509; biggM:pa120), C27H52O8P, charge -1, SMILES CCCCCCCCCCCC(=O)OCC(COP(=O)([O-])O)OC(=O)CCCCCCCCCCC

The same reaction in each source database:
- BiGG EDTXSCOF120 (Endotoxin Synthesis phosphotransferase n C12 0): 1,2-Diacyl-sn-glycerol (didodecanoyl, n-C12:0) + Core oligosaccharide lipid A with 1' diphosphate  C161H260N2O91P5 = Core oligosaccharide lipid A + 1,2-didodecanoyl-sn-glycerol 3-phosphate
